# Rubidium hydroxide
KEGG compound C13515

Properties
  Formula: RbOH
  Exact mass: 101.9145
  Mol weight: 102.48

Cross-references
  CAS: 1310-82-3
  PubChem: 586231
  ChEBI: 32108
  J-GLOBAL: J43.981I
